Curated chemical-gene interactions, Comparative Toxicogenomics Database
Organism: Homo sapiens

The compound results in decreased activity of protein:
- IGF1R (PMID 23041229)

Interactions in context:
- the compound inhibits the reaction [Deoxyglucose results in increased phosphorylation of and results in increased activity of MAPK1 protein] (PMID 23041229)
- the compound inhibits the reaction [Deoxyglucose results in increased phosphorylation of and results in increased activity of MAPK3 protein] (PMID 23041229)

Effects on cell and tissue processes:
- the compound inhibits the reaction [Deoxyglucose results in increased negative regulation of cAMP-dependent protein kinase activity], in Cell Line, Tumor (PMID 23041229)
- [Benzoates analog results in increased susceptibility to the compound] which results in increased negative regulation of cell population proliferation, in Myeloid Cells, Cell Line, Tumor (PMID 29472718)
- the compound promotes the reaction [Arsenic Trioxide results in increased positive regulation of apoptotic process], in Cell Line, Tumor (PMID 23041229)
- the compound inhibits the reaction [Deoxyglucose results in increased positive regulation of ERK1 and ERK2 cascade], in Cell Line, Tumor (PMID 23041229)
- the compound inhibits the reaction [Deoxyglucose results in increased positive regulation of protein kinase B signaling], in Cell Line, Tumor (PMID 23041229)

Compound: PQ 401 (MeSH C569479)
